Organism: Bacillus subtilis 168
Source: DBTBS 4.1

Genes
Genes Synonyms Direction Genome position Function COG ID
ypuG
- 2425831..2426586 COG1354S
ypuH
- 2424442..2425035

 
ypuI
- 2424654..2425193

 

Operon evidence: Northern blotting (2.0 kb transcript)
Reference: Azevedo V, et al. (1993), Buchanan CE & Ling ML (1992)
Comments: Internal promoter in front of ypuI, leading to a 0.5 kb transcript.

Promoters

No Data

Terminator

Terminator sequence Absolute position Position from stop codon Free energy [kcal/mol] Downstream of
GTTTACTCTCCCTTTTTCAGGGAGAGTTTTTTTATGTTTGC
     >>>>>>>>     <<<<<<<<
2424627..2424647
-205..-185
-14.7
ypuH

Regulated operon: ypuGHI
